Pathway figure: Structural model of and cell signaling pathways triggered by ManLAM and its biosynthetic precursors LM and PIMs
Paper: Manipulation of the endocytic pathway and phagocyte functions by Mycobacterium tuberculosis lipoarabinomannan. Isabelle Vergne, et al. Front Cell Infect Microbiol. 2014;4:187. PMC4290680, F1
Possible Homo sapiens genes, matched automatically to the figure's text: TLR1, TLR2, TLR4, CD14, SYK, LSP1, TIRAP, KSR1, MYD88, IRAK4, CARD9, IRAK2, IRAK1, MALT1, TRAF6, MKKS, CAPS, JUN, IL10, MPI

Caption: Structural model of and cell signaling pathways triggered by ManLAM and its biosynthetic precursors LM and PIMs. (A) ManLAM is a 17 kDa heterogenous macromolecule exhibiting a tripartite structure: (i) a MPI anchor, which can be mono- to tetra-acylated, (ii) a polysaccharide backbone composed of D-Mannan and D-Arabinan, and (iii) mannose caps, which are mono-, (α1→2)-di- and (α1→2)-tri-mannoside units. PIMs and LM are biosynthetic precursors of LAM. Their structure is based on the MPI anchor, glycosylated by one to six mannose units (PIMs) or the full mannan domain (LM). To our present knowledge, the MPI anchor and the Mannose caps are the main structural determinants of ManLAM biological properties. (B) LM, and to a much lesser extent PIMs, PILAM and ManLAM, induce pro-inflammatory cytokines production in DCs and macrophages via the recognition of tri- or tetra-acylated MPI anchor by TLR2/TLR1 heterodimer. ManLAM elicits cytokines in bone marrow-derived DCs via mannose caps binding to Dectin-2. But it also inhibits the production of pro-inflammatory cytokines IL-12, TNF-α, and IL-6, and induces IL-10 by LPS-stimulated human DCs through DC-SIGN ligation. The signaling pathway involves activation of Raf-1, which results in the phosphorylation of the p65 subunit of NF-κB at Ser276, leading to the acetylation of p65 by two histone acetyltransferases. Translocation of NF-κB in response to TLR activation, and initially dedicated to the transcription of the pro-inflammatory cytokine-coding genes, is reoriented on anti-inflammatory promoter targets, resulting in the decrease of these cytokines to the benefit of IL-10. ManLAM also inhibits IL-12 and TNF-α in macrophages independently of IL-10 production, by directly acting on the TLR4 signaling cascade through induced expression of IRAK-M, which can compete with IRAK1 for binding to TRAF6 and thus inhibit NF-κB activation. ManLAM also promotes tyrosine dephosphorylation of multiple proteins including MAPK, an effect that might be explained by an increased activity of tyrosine phosphatase SHP-1. MR is likely to mediate ManLAM immunosuppressive activities in macrophages, although it has no signaling motif in its cytoplasmic domain, raising the intriguing question as to whether it associates with adapter molecules to transduce signals. The ability of ManLAM to bind MR might in part determine its other inhibitory properties as detailed in Figure .
